geraniol
Pelophylax nigromaculatus, Comparative Toxicogenomics Database, MeSH C007836

Effects on cell and tissue processes:
- geraniol results in decreased positive regulation of neuronal action potential, in Sciatic Nerve (PMID 26038703)
